Pathway figure: The effects of specific versus general oxidants on the astrocytic thiol-based redox metabolism
Paper: Astrocytic Redox Remodeling by Amyloid Beta Peptide. Sanjay K. Garg, et al. Antioxid Redox Signal. 2011 Jun 15;14(12):2385-2397. PMC3096517, F1

Caption: The effects of specific versus general oxidants on the astrocytic thiol-based redox metabolism. (a) Pathway for thiol-based redox metabolism. PPG, SAS, AβH, Aza, ACV, and MK-571 are inhibitors of γ-cystathionase, γ-glutamylcysteinyl synthetase, the xC- transporter, the XAG- transporter, ASC neutral amino acid transporter, γ-glutamyl transpeptidase (γGT), and the multidrug resistance protein 1 (MRP1), respectively. (b) Differences in the redox responses elicited by Aβ versus t-BuOOH. Green lines and fonts denote metabolites or activities that increase in response to acute or repeated treatment conditions; blue denotes a decrease under acute and repeated Aβ but not t-BuOOH treatment conditions, and red denotes a decrease only with repeated Aβ treatment. Black lines and text represent denote parameters in which no changes were observed. (c) Scheme showing the treatment regimens for acute versus repeated exposure to Aβ or t-BuOOH. Aβ, amyloid beta; AβH, aspartate-β-hydroxamate; ACV, acivicin; Aza, azaserine; PPG, propargylglycine; t-BuOOH, tertiary-butylhydroperoxide; SAS, sulfasalazine.
